kanosamine biosynthesis II (BRENDA pathway; reactions matched in BKMS-react)

1. D-glucose 6-phosphate + NAD+ = 3-dehydro-D-glucose 6-phosphate + NADH + H+
   enzyme: glucose-6-phosphate 3-dehydrogenase (EC 1.1.1.361) [Bacillus subtilis subsp. subtilis str. 168 ntdC]
   note: natural substrates
   ids: MetaCyc RXN8J2-136; BRENDA BR50739
2. kanosamine 6-phosphate + H2O = kanosamine + phosphate
   enzyme: kanosamine-6-phosphate phosphatase (EC 3.1.3.92) [Bacillus subtilis subsp. subtilis str. 168 ntdB]
   note: natural substrates
   ids: MetaCyc RXN8J2-138; BRENDA BR50762
3. kanosamine 6-phosphate + 2-oxoglutarate = 3-dehydro-D-glucose 6-phosphate + L-glutamate
   enzyme: 3-dehydro-glucose-6-phosphate-glutamate transaminase (EC 2.6.1.104) [Bacillus subtilis subsp. subtilis str. 168 ntdA]
   note: natural substrates
   ids: MetaCyc RXN8J2-137; BRENDA BR50964
Gene names in square brackets are Swiss-Prot proteins with that EC number.